A drug

[Properties]
- Formula: C32H41NO2
- Exact mass: 471.3137
- Mol weight: 471.67

[Efficacy]
- Antiallergic, H1 receptor antagonist

[Targets]
- HRH1
- KCNH2

[Pathways of the targets]
- Neuroactive ligand-receptor interaction (hsa04080)
- Inflammatory mediator regulation of TRP channels (hsa04750)

[Metabolism]
- Enzyme: CYP3A

[Interactions]
- Drug interaction
- Pathway map
- Bile secretion

[Class]
- Anti-allergic agent
- DG01557  Histamine receptor antagonist
- DG01482  Histamine receptor H1 antagonist
- Metabolizing enzyme substrate
- DG01633  CYP3A/CYP3A4 substrate

This drug is Terfenadine (JAN/USAN/INN).
KEGG drug D00521
Also called: Seldane (TN)

[Classification]
- Anatomical Therapeutic Chemical (ATC) classification > R RESPIRATORY SYSTEM > R06 ANTIHISTAMINES FOR SYSTEMIC USE > R06A ANTIHISTAMINES FOR SYSTEMIC USE > R06AX Other antihistamines for systemic use > R06AX12 Terfenadine
- Drug groups > Anti-allergic agent > DG01557  Histamine receptor antagonist > DG01482  Histamine receptor H1 antagonist
- Drug groups > Metabolizing enzyme substrate > DG01633  CYP3A/CYP3A4 substrate
- Target-based classification of drugs > G Protein-coupled receptors > Rhodopsin family > Histamine > HRH1
- Target-based classification of drugs > Ion channels > Voltage-gated ion channels > Potassium channels > KCNH2
- Drug metabolizing enzymes and transporters [br08309.html] > Drug metabolizing enzymes

[Comment]
- Same as: C07463
- ATC code: R06AX12

[Cross-references]
- CAS: 50679-08-8
- PubChem: 7847587
- ChEBI: 9453
- LigandBox: D00521
- NIKKAJI: J9.749G
